Pathway figure: Molecular mechanisms triggered by the HAnano® surface in osteoblasts
Paper: The Impact of Bioactive Surfaces in the Early Stages of Osseointegration: An In Vitro Comparative Study Evaluating the HAnano® and SLActive® Super Hydrophilic Surfaces. Rodrigo A. da Silva, et al. Biomed Res Int. 2020;2020:3026893. PMC7509554, F5
Candidate Homo sapiens genes, from OCR of the figure and alias matching: CDK3, CDK5, CDK7, CDK9, CDK16, CDK17, CDK18, CDK14, CDKL5, CDK13, CDKL1, CDKL2, CDK20, CDKL3, CDK12, CDK15, CDKL4, CDK11A, CDK1, CDK11B, CDK2, CDK4, CDK6, CDK8, CDK10, CDK19

Caption: Overview of molecular mechanisms triggered by the HAnano® surface in osteoblasts. This scheme depicts the main biological mechanisms triggered by the HAnano-modified surface in osteoblast responses. When in contact with the surface, osteoblast upmodulates the activity of a set of genes related with cell adhesion at early 3 and 24 hours and further compromises the expression of genes related with osteoblast differentiation. Importantly, calcium and phosphate ions are hypothesized to be released as described within current literature which triggers signaling pathway upstream activating osteoblast proliferation and differentiation. Altogether, these biological stages of osteoblast biology culminate on osteogenesis process and are expected being recapitulated during osseointegration of dental implants.
